hydroxycinnamic acid serotonin amides biosynthesis (MetaCyc pathway; reactions matched in BKMS-react)

1. L-tryptophan = tryptamine + CO2
   enzyme: L-tryptophan decarboxylase (EC 4.1.1.105); aromatic-L-amino-acid decarboxylase (EC 4.1.1.28) [Homo sapiens DDC; Mus musculus Ddc]; phenylalanine decarboxylase (EC 4.1.1.53)
   note: natural substrates
   ids: KEGG R00685; MetaCyc AROMATIC-L-AMINO-ACID-DECARBOXYLASE-RXN; SABIO-RK 1065; BRENDA BR52265
2. caffeoyl-CoA + serotonin = CoA + N-caffeoylserotonin
   enzyme: tyramine N-feruloyltransferase (EC 2.3.1.110);  (EC 2.3.1.M35)
   note: natural substrates
   ids: MetaCyc RXN-8709; BRENDA BS376441
3. (E)-4-coumaroyl-CoA + serotonin = H+ + (4-coumaroyl)serotonin + coenzyme A
   enzyme: no enzyme assigned;  (EC 2.3.1.M35)
   note: natural substrates
   ids: MetaCyc RXN-8711; SABIO-RK 14776
4. tryptamine + reduced [NADPH-hemoprotein reductase] + dioxygen = serotonin + oxidized [NADPH-hemoprotein reductase] + H2O
   enzyme:  (EC 1.14.14)
   note: natural substrates, generic, protein
   ids: MetaCyc RXN-8707
5. feruloyl-CoA + serotonin = H+ + feruloylserotonin + coenzyme A
   enzyme:  (EC 2.3.1.M35)
   note: natural substrates
   ids: MetaCyc RXN-8710
6. trans-cinnamoyl-CoA + serotonin = cinnamoylserotonin + coenzyme A + H+
   enzyme:  (EC 2.3.1.M35)
   note: natural substrates
   ids: MetaCyc RXN-8712
Gene names in square brackets are Swiss-Prot proteins with that EC number.